# Fnr regulon

Organism: Shewanella sp ANA-3
Source: RegPrecise 3
Regulator type: Transcription factor
Size: 85 genes in 30 operons
Method: comparative genomics reconstruction; positions are relative to the first gene's start codon

Regulated operons:
Operon ydhD
  Site: GTGATGTGAATCAT at -153 (score 4.5)
  ydhD (Shewana3_1640): Glutaredoxin-related protein
Operon Sama_0549
  Site: TTGATCAGGATCAG at -75 (score 4.2)
  Sama_0549 (Shewana3_0738): Conserved hypothetical protein
Operon mtrD-mtrE-mtrF
  Site: TTTACCTAGATCAA at -353 (score 4.2)
  mtrD (Shewana3_2672): Periplasmic decaheme cytochrome c, MtrD
  mtrE (Shewana3_2673): Outer membrane protein, MtrE
  mtrF (Shewana3_2674): Decaheme cytochrome c, MtrF
Operon cyaB
  Site: TTGATCCAGATCAC at -158 (score 4.6)
  cyaB (Shewana3_3045): Adenylate cyclase (EC 4.6.1.1)
Operon hupE
  Site: GTGATAAGGATCAA at -93 (score 4.2)
  hupE (Shewana3_0395): Predicted metal transporter
Operon fdhX2-fdhA2-fdhB2-fdhC2
  Site: CTGTTCTAGATCAA at -182 (score 4.3)
  fdhX2 (Shewana3_3919): Formate dehydrogenase, subunit or accessory protein
  fdhA2 (Shewana3_3920): Formate dehydrogenase, major subunit (EC 1.2.1.2)
  fdhB2 (Shewana3_3921): Formate dehydrogenase, iron-sulfur subunit (EC 1.2.1.2)
  fdhC2 (Shewana3_3922): Formate dehydrogenase, gamma subunit (EC 1.2.1.2)
Operon frdC1-frdA-frdB
  Site: TTGATCTAACTCAG at -103 (score 4.3)
  frdC1 (Shewana3_0402): Fumarate reductase, cytochrome b subunit
  frdA (Shewana3_0403): Fumarate reductase, flavoprotein subunit
  frdB (Shewana3_0404): Fumarate reductase, iron-sulfur protein (EC 1.3.99.1)
Operon fdhD-SO4502
  Site: TTGAGGTGGATCAT at -183 (score 4.8)
  fdhD (Shewana3_3910): Formate dehydrogenase chain D (EC 1.2.1.2)
  SO4502 (Shewana3_3909): Conserved hupothetical protein
Operon nrfA
  Site: TTGATCTAGCGCAA at -104 (score 5)
  nrfA (Shewana3_0658): Nitrite reductase, cytochrome c(552) (EC 1.7.2.2)
Operon cydA-cydB-ybgT
  Site: TTGATTTGAATCAA at -338 (score 4.9)
  cydA (Shewana3_1241): Cytochrome d ubiquinol oxidase, subunit I (EC 1.10.3.-)
  cydB (Shewana3_1242): Cytochrome d ubiquinol oxidase, subunit II (EC 1.10.3.-)
  ybgT (Shewana3_1243): Cyd operon protein YbgT
Operon coxB-coxA-coxZ-coxC
  Site: GTGATCTTGATCAA at -314 (score 4.9)
  coxB (Shewana3_3991): Cytochrome c oxidase, polypeptide II (EC 1.9.3.1)
  coxA (Shewana3_3992): Cytochrome c oxidase, polypeptide I (EC 1.9.3.1)
  coxZ (Shewana3_3993): Cytochrome c oxidase biogenesis protein, predicted copper delivery
  coxC (Shewana3_3994): Cytochrome c oxidase, polypeptide III (EC 1.9.3.1)
Operon ompW
  Site: TTGATTTGGATCAA at -103 (score 5.2)
  ompW (Shewana3_2775): Outer membrane protein W precursor
Operon narQ-narP
  Site: TTGCGCTAGATCAA at -134 (score 4.9)
  narQ (Shewana3_0657): Nitrate/nitrite sensor protein NarQ (EC 2.7.3.-)
  narP (Shewana3_0656): Nitrate/nitrite response regulator protein NarP, LuxR family
Operon gltP
  Site: GTGATATAGATCAT at -122 (score 4.7)
  gltP (Shewana3_3362): Sodium/glutamate symport protein
Operon etfD
  Site: TTGATCCGCTTCAA at -202 (score 4.3)
  etfD (Shewana3_0273): Electron transfer flavoprotein-ubiquinone oxidoreductase (EC 1.5.5.1)
Operon napE2-napD2-napA2-napB2-napC2
  Site: ATGATCTGGATCAA at -164 (score 5.4)
  napE2 (Shewana3_1898): Periplasmic nitrate reductase component NapE
  napD2 (Shewana3_1899): Periplasmic nitrate reductase component NapD
  napA2 (Shewana3_1900): Periplasmic nitrate reductase precursor (EC 1.7.99.4)
  napB2 (Shewana3_1901): Nitrate reductase cytochrome c550-type subunit
  napC2 (Shewana3_1902): Cytochrome c-type protein NapC
Operon nrfX-nrfB-nrfC-nrfD
  Site: GTGATCTATGTCAA at -95 (score 4.2)
  nrfX (Shewana3_3963): Nitrite reductase, predicted component
  nrfB (Shewana3_3962): Nitrite reductase, subunit B
  nrfC (Shewana3_3961): Nitrite reductase, 4Fe-4S ferredoxin subunit
  nrfD (Shewana3_3960): Nitrite reductase, cytochrome c subunit
Operon napD-napA-napG-napH-napB
  Site: TTGATCCCGATCGA at -145 (score 4.2)
  napD (Shewana3_3429): Periplasmic nitrate reductase component NapD
  napA (Shewana3_3430): Periplasmic nitrate reductase precursor (EC 1.7.99.4)
  napG (Shewana3_3431): Periplasmic nitrate reductase, ferredoxin-type protein NapG
  napH (Shewana3_3432): Polyferredoxin NapH (periplasmic nitrate reductase)
  napB (Shewana3_3433): Nitrate reductase cytochrome c550-type subunit
Operon ccoN-ccoO-ccoQ-ccoP-ccoH-ccoI-ccoS-ccoX-fnr
  Sites: TTGATCTAGATCAA at -210 (score 5.6); TTGACATGGCTCAA at -167 (score 4.2)
  ccoN (Shewana3_2107): Cytochrome c oxidase, cbb3-type, subunit CcoN (EC 1.9.3.1)
  ccoO (Shewana3_2108): Cytochrome c oxidase, cbb3-type, subunit CcoO (EC 1.9.3.1)
  ccoQ (Shewana3_2109): Cytochrome c oxidase, cbb3-type, subunit CcoQ (EC 1.9.3.1)
  ccoP (Shewana3_2110): Cytochrome c oxidase, cbb3-type, subunit CcoP (EC 1.9.3.1)
  ccoH (Shewana3_2111): Cytochrome c oxidase, cbb3-type, biogenesis protein CcoH
  ccoI (Shewana3_2112): Cytochrome c oxidase, maturation protein CcoI; Copper-translocating P-type ATPase (EC 3.6.3.4)
  ccoS (Shewana3_2113): Cytochrome c oxidase, maturation protein CcoS, involved in heme b insertion
  ccoX (Shewana3_2114): Cytochrome c oxidase, cbb3-type, predicted component
  fnr (Shewana3_2115): Anaerobic metabolism transcriptional regulator Fnr, Fnr family
Operon hmp
  Site: TTGATCCAAATCAA at -68 (score 5)
  hmp (Shewana3_3174): Nitric oxide dioxygenase (EC 1.14.12.17)
Operon lldP-dld
  Site: ATGATCTAGATCAT at -177 (score 5.3)
  lldP (Shewana3_2904): L-lactate permease
  dld (Shewana3_2905): Predicted lactate dehydrogenase, Fe-S protein, FAD/FMN-containing
Operon hyaA-hyaB-hyaC-hyaD-hyaE-hyaF
  Sites: TAGATCTGCATCAT at -162 (score 4.3); TTGATATGCATCAA at -102 (score 4.8)
  hyaA (Shewana3_1880): Ni/Fe-hydrogenase, small chain precursor (EC 1.12.5.1)
  hyaB (Shewana3_1879): Ni/Fe-hydrogenase, large chain (EC 1.12.5.1)
  hyaC (Shewana3_1878): Ni/Fe hydrogenase, cytochrome b subunit (EC 1.12.5.1)
  hyaD (Shewana3_1877): Ni/Fe hydrogenase, maturation protease (EC 1.12.5.1)
  hyaE (Shewana3_1876): Ni/Fe hydrogenase, predicted component (EC 1.12.5.1)
  hyaF (Shewana3_1875): Ni/Fe hydrogenase, metallocenter assembly protein (EC 1.12.5.1)
Operon nrdD-nrdG
  Site: ATGATCTGGATCAT at -121 (score 5.2)
  nrdD (Shewana3_2603): Ribonucleotide reductase of class III (anaerobic), large subunit (EC 1.17.4.2)
  nrdG (Shewana3_2602): Ribonucleotide reductase of class III (anaerobic), activating protein (EC 1.97.1.4)
Operon feoA-feoB
  Site: TTGATCTAGGTAAA at -87 (score 4.3)
  feoA (Shewana3_2671): Ferrous iron transport protein A
  feoB (Shewana3_2670): Ferrous iron transport protein B
Operon SO0579
  Site: TTGATATAAATCAA at -152 (score 4.9)
  SO0579 (Shewana3_0578): Predicted serine/threonine protein kinase
Operon bfr2-bfr1
  Site: TTGATTTAGATCAA at -43 (score 5.3)
  bfr2 (Shewana3_0946): Bacterioferritin
  bfr1 (Shewana3_0947): Bacterioferritin
Operon moaA-moaC-moaD-moaE-modA-modB-modC
  Site: TTGAAGCGGATCAA at -152 (score 4.7)
  moaA (Shewana3_0274): Molybdenum cofactor biosynthesis protein MoaA
  moaC (Shewana3_0275): Molybdenum cofactor biosynthesis protein MoaC
  moaD (Shewana3_0276): Molybdenum cofactor biosynthesis protein D
  moaE (Shewana3_0277): Molybdenum cofactor biosynthesis protein MoaE
  modA (Shewana3_0278): Molybdenum ABC transporter, substrate-binding protein (TC 3.A.1.8.1)
  modB (Shewana3_0279): Molybdenum ABC transporter, permease protein (TC 3.A.1.8.1)
  modC (Shewana3_0280): Molybdenum ABC transporter, ATP-binding protein (TC 3.A.1.8.1)
Operon SO4504-SO4505-SO4506-SO4507-fdhX-fdhA1-fdhB1-fdhC1
  Site: ATGATCCACCTCAA at -127 (score 4.5)
  SO4504 (Shewana3_3911): Conserved hypothetical protein
  SO4505 (Shewana3_3912): Predicted formate dehydrogenase associated protein
  SO4506 (Shewana3_3913): Predicted iron-sulfur cluster-binding protein
  SO4507 (Shewana3_3914): Predicted formate dehydrogenase-specific chaperone
  fdhX (Shewana3_3915): Formate dehydrogenase subunit or accessory protein
  fdhA1 (Shewana3_3916): Formate dehydrogenase, major subunit (EC 1.2.1.2)
  fdhB1 (Shewana3_3917): Formate dehydrogenase, iron-sulfur subunit (EC 1.2.1.2)
  fdhC1 (Shewana3_3918): Formate dehydrogenase, gamma subunit
Operon aer
  Site: GTGAGCTTAATCAA at -80 (score 4.2)
  aer (Shewana3_1150): Aerotaxis sensor receptor protein
Operon uspE
  Site: TTGATCTAGAACAA at -72 (score 4.9)
  uspE (Shewana3_2116): Universal stress protein E

Biological process: Anaerobic metabolism
Effector: Oxygen
Regulator family: CRP
Regulator locus tag: Shewana3_2115
Regulog: Fnr - Shewanellaceae
